Eicosanoid metabolism via cyclooxygenases (COX)
Organism: Mus musculus. WikiPathways WP4347.
Classified as: cyclooxygenase mediated pathway of arachidonic acid metabolism; inflammatory response pathway; eicosanoid biosynthetic pathway; eicosanoid signaling pathway via peroxisome proliferator-activated receptor gamma; arachidonic acid metabolic pathway; eicosanoid metabolic pathway; eicosanoid signaling pathway

This pathway is inspired by the Lipidmaps>Eicosanoids Pathway expended pathway display (1) and extended with the top left side of Figure 1 from Dennis and Norris (2015 pubmed:26139350).
Eicosanoids are a large group of compounds metabolised from arachidonic acid (AA), either via cyclooxygenases (COX) WP4347, lipooxygenases(LOX) WP4348, or cytochrome P450 monooxygenases (CYP) WP4349.
This pathway visualises the first route, via COX, where additonal colours have been used to visualise which conversions are being performed by the same enzymes.
Green and orange boxes represent receptors, where the orange colour depicts peroxisome-proliferator activating receptors (PPARs) potentially activated by the eicosanoids.

How the pathway is wired (the order is not curated; it follows the arrows of the diagram):
1. Glycerophospholipids => Arachidonic acid (catalysed by (Pla2g5, Pla2g6, Pla2g4a, Pla2g4b))
2. Arachidonic acid => 15(R)-HETE (catalysed by (COX-1 (Ptgs1), AAS); PMID 18761324)
3. Arachidonic acid => 11R-HETE (catalysed by (Ptgs1, Ptgs2), (COX-1 (Ptgs1), AAS); Rhea 50853; PMID 18761324)
4. Arachidonic acid => 15(S)-HETE (catalysed by (COX-1 (Ptgs1), AAS); PMID 18761324)
5. Arachidonic acid => PGG2 (catalysed by (Ptgs1, Ptgs2); Rhea 42597)
6. PGG2 => PGH2 (catalysed by (Ptgs1, Ptgs2); Rhea 42601)
7. PGH2 => 12S-HHTrE (catalysed by Tbxas1; Rhea 48645)
8. PGH2 => TXA2 (catalysed by Tbxas1; Rhea 17138; PMID 26139350)
9. PGH2 => PGI2 (catalysed by Ptgis; Rhea 23581)
10. PGH2 => PGD2 (catalysed by Ptgds; Rhea 10601)
11. PGH2 => PGF2a (catalysed by PGFS (Prxl2b); Rhea 28215; PMID 26139350)
12. PGH2 => PGF2a (catalysed by Akr1b3 (Akr1b1); Rhea 45314)
13. PGH2 => PGE2 (catalysed by Ptges; Rhea 12894; PMID 26139350)
14. TXA2 stimulates TP (Tbxa2r) (PMID 26139350)
15. TXA2 => TXB2 (catalysed by Spontaneous)
16. TXB2 => 11-dehydro-TXB2 (catalysed by Txdh; Rhea 52313)
17. PGI2 => 6-keto-PGF1alpha
18. PGI2 stimulates PPAR delta (Ppard) (PMID 26139350)
19. PGI2 stimulates IP (Ptgir) (PMID 26139350)
20. 6-keto-PGF1alpha => 6-keto-PGE1
21. PGD2 => 15-deoxy-delta-12-PGD2 (PMID 26139350)
22. PGD2 => PGJ2 (Rhea 50557)
23. PGD2 stimulates DP1 (Ptgdr) (PMID 26139350)
24. PGD2 stimulates DP2 (Ptgdr2) (PMID 26139350)
25. PGD2 -> Dinor-PGD2 (catalysed by (Acox1, Acox2, Acox3, Acaa1a, Ehhadh); dashed line)
26. PGD2 -> 15-keto-PGD2 (catalysed by Hpgd)
27. PGD2 -> 20-hydroxy-PGD2 (catalysed by (Cyp4a10, Cyp4a12a, Cyp4a12b, Cyp4f14, Cyp4f18))
28. 15-deoxy-delta-12-PGD2 stimulates PPAR gamma (Pparg) (PMID 26139350)
29. PGJ2 => delta-12-PGJ2 (Rhea 53549)
30. delta-12-PGJ2 -> 15-deoxy-delta-12-PGJ2
31. Dinor-PGD2 -> Tetranor-PGD2 (catalysed by (Acox1, Acox2, Acox3, Acaa1a, Ehhadh); dashed line)
32. 15-keto-PGD2 -> 13,14-dihydro- 15-keto-PGD2 (catalysed by (Ptgr1, Ptgr2))
33. PGF2a stimulates FP (Ptgfr) (PMID 26139350)
34. PGF2a -> 15-keto-PGF2a (catalysed by Hpgd)
35. PGF2a -> Dinor-PGF2a (catalysed by (Acox1, Acox2, Acox3, Acaa1a, Ehhadh); dashed line)
36. PGF2a -> 20-hydroxy-PGF2a (catalysed by (Cyp4a10, Cyp4a12a, Cyp4a12b, Cyp4f14, Cyp4f18))
37. 15-keto-PGF2a -> 13,14-dihydro- 15-keto-PGF2a
38. Dinor-PGF2a -> Tetranor-PGF2a (catalysed by (Acox1, Acox2, Acox3, Acaa1a, Ehhadh); dashed line)
39. PGE2 => PGA2 (Rhea 50537)
40. PGE2 -> Dinor-PGE2 (catalysed by (Acox1, Acox2, Acox3, Acaa1a, Ehhadh); dashed line)
41. PGE2 => 15-keto-PGE2 (catalysed by Hpgd; Rhea 11877; PMID 26139350)
42. PGE2 => 20-hydroxy-PGE2 (catalysed by (Cyp4a10, Cyp4a12a, Cyp4a12b, Cyp4f14, Cyp4f18); Rhea 52489)
43. PGA2 -> 15-deoxy-PGA2
44. PGA2 => PGC2 (Rhea 50541; PMID 234423)
45. PGC2 => PGB2 (Rhea 50545; PMID 234423)
46. Dinor-PGE2 -> Tetranor-PGE2 (catalysed by (Acox1, Acox2, Acox3, Acaa1a, Ehhadh); dashed line)
47. 15-keto-PGE2 stimulates PPAR gamma (Pparg) (PMID 26139350)
48. 15-keto-PGE2 => 13,14-dihydro- 15-keto-PGE2 (catalysed by (Ptgr1, Ptgr2); Rhea 11914)
49. Ptges stimulates PGFS (Prxl2b) (PMID 26139350)
50. Ptgds stimulates PGFS (Prxl2b) (PMID 26139350)

Members (32): Ptgis, Pla2g5, Ppard, Pla2g6, Pla2g4a, Pla2g4b, Ptgs1, Ptgs2, Ptges, Ptgds, Akr1b1, Tbxas1, Ptgr1, Ptgr2, Hpgd, Cyp4a10, Cyp4a12a, Cyp4a12b, Cyp4f14, Cyp4f18, Acox1, Acox2, Acox3, Acaa1a, Ehhadh, Ptgir, Pparg, Prxl2b, Ptgfr, Ptgdr, Ptgdr2, Tbxa2r

Compounds: PGC2, PGB2, Glycerophospholipids, Arachidonic acid, PGG2, PGH2, PGE2, PGF2a, PGD2, PGJ2, delta-12-PGJ2, 15-deoxy-delta-12-PGD2, 11R-HETE, PGI2, 6-keto-PGF1alpha, 6-keto-PGE1, PGA2, 15-deoxy-PGA2, Dinor-PGE2, Tetranor-PGE2, Dinor-PGF2a, Tetranor-PGF2a, Dinor-PGD2, Tetranor-PGD2, 20-hydroxy-PGE2, 20-hydroxy-PGF2a, 20-hydroxy-PGD2, 15-deoxy-delta-12-PGJ2, TXA2, TXB2, 11-dehydro-TXB2, 12S-HHTrE, 15-keto-PGE2, 15-keto-PGF2a, 15-keto-PGD2, 13,14-dihydro- 15-keto-PGE2, 13,14-dihydro- 15-keto-PGF2a, 13,14-dihydro- 15-keto-PGD2, 15(S)-HETE, 15(R)-HETE

Notes on components:
- PPAR delta (Ppard): AKA Peroxisome proliferator-activated receptor delta
- IP (Ptgir): AKA Prostacyclin receptor, prostaglandin I2 receptor or just IP [https://en.wikipedia.org/wiki/Prostacyclin_receptor]
- PPAR gamma (Pparg): AKA Peroxisome proliferator-activated receptor gamma
- FP (Ptgfr): AKA Prostaglandin F receptor (FP) [https://en.wikipedia.org/wiki/Prostaglandin_F_receptor]
- DP1 (Ptgdr): AKA Prostaglandin D2 receptor 1 (DP1) [https://en.wikipedia.org/wiki/Prostaglandin_DP1_receptor]
- DP2 (Ptgdr2): AKA Prostaglandin D2 receptor 2 (DP2 or CRTH2) [https://en.wikipedia.org/wiki/Prostaglandin_DP2_receptor]
- TP (Tbxa2r): AKA thromboxane receptor (TP) also known as the prostanoid TP receptor [https://en.wikipedia.org/wiki/Thromboxane_receptor]
Literature for components:
- Ptgis: PMID 26139350
- PPAR delta (Ppard): PMID 26139350
- Arachidonic acid: PMID 18761324, 26139350
- PGE2: PMID 26139350
- PGF2a: PMID 26139350
- PGD2: PMID 26139350
- 15-deoxy-delta-12-PGD2: PMID 26139350
- Ptgds: PMID 26139350
- 11R-HETE: PMID 18761324
- PGI2: PMID 26139350
- 20-hydroxy-PGE2: PMID 18761324
- TXA2: PMID 26139350
- Tbxas1: PMID 26139350
- 15-keto-PGE2: PMID 26139350
- Hpgd: PMID 26139350
- IP (Ptgir): PMID 26139350
- PPAR gamma (Pparg): PMID 26139350
- PGFS (Prxl2b): PMID 26139350
- FP (Ptgfr): PMID 26139350
- DP1 (Ptgdr): PMID 26139350
- DP2 (Ptgdr2): PMID 26139350
- TP (Tbxa2r): PMID 26139350
- COX-1 (Ptgs1): PMID 18761324
- 15(S)-HETE: PMID 18761324
- 15(R)-HETE: PMID 18761324
- AAS: PMID 18761324
References:
- Dennis EA et al. (2015) Eicosanoid storm in infection and inflammation. Nat Rev Immunol. PMID 26139350
- Moreno JJ (2009) New aspects of the role of hydroxyeicosatetraenoicacids in cell growth and cancer development. Biochem Pharmacol. PMID 18761324
- Polet H et al. (1975) Metabolism of prostaglandins E, A, and C in serum. J Biol Chem. PMID 234423
- Dennis EA et al. (2010) A mouse macrophage lipidome. J Biol Chem. PMID 20923771